Cilium assembly enabled by armc9 Drer and togaram1 Drer
Organism: Danio rerio
Type: Gene Ontology causal activity model
Gene products: armc9, togaram1

Activities:
1. activity of armc9 [PMID 32453716]
   is causally upstream of or within cilium assembly [PMID 32453716]

2. activity of togaram1 [PMID 32453716]
   is causally upstream of or within cilium assembly [PMID 32453716]